Organism: Chlamydia trachomatis serovar L2b (strain UCH-1/proctitis)

Sub-pathway: CMP-3-deoxy-D-manno-octulosonate from 3-deoxy-D-manno-octulosonate and CTP
Step 1 of 1: 3-deoxy-manno-octulosonate cytidylyltransferase, gene kdsB (CTLon_0429), UniProt B0BBG2, EC 2.7.7.38
  3-deoxy-alpha-D-manno-oct-2-ulosonate + CTP = CMP-3-deoxy-beta-D-manno-octulosonate + diphosphate [RHEA:23448]
  Location: Cytoplasm
  Function: Activates KDO (a required 8-carbon sugar) for incorporation into bacterial lipopolysaccharide in Gram-negative bacteria.
  Evidence for the pathway: by sequence model

Pathway: CMP-3-deoxy-D-manno-octulosonate biosynthesis (nucleotide-sugar biosynthesis) in Chlamydia trachomatis serovar L2b (strain UCH-1/proctitis).
